Automatic matches of the figure's words to Homo sapiens gene names (unchecked): CA12, APP, BACE1

Caption: Modifications in protein expression, activity and metabolite levels in the scopolamine model. Scopolamine administration blocks M1 receptors, promotes amyloidogenic APP processing through increased BACE1/P-BACE1 and β-amyloid production, induces mitochondrial dysfunction with metabolomic alterations (↑ phytosphingosine, ↓ acetylcarnitine), and suppresses the cAMP/PKA/CREB pathway, leading to reduced BDNF expression and neuroprotection
Paper: Increase in BACE1 Phosphorylation in the Rat Hippocampus and Phytosphingosine in Plasma After Chronic Administration of Scopolamine. Jazziel Velazquez Toledano, et al. Int J Mol Sci. 2026 Mar;27(5). PMC12984396, F8
Pathway figure: Modifications in protein expression, activity and metabolite levels in the scopolamine model
